Dlgap3 (MGI:MGI:3039563)
Organism: Mus musculus
Type: Gene Ontology causal activity model

Annotated activities:
- Dlgap3 has amyloid-beta binding [direct assay: PMID 9173930]
Other statements:
- Dlgap3 (located in synapse) [direct assay: PMID 15024750]